3-Hydroxy-2,6-dimethyl-5-methylene-heptanoyl-CoA (cpd08744) in ModelSEED biochemistry

formula C31H48N7O18P3S, charge -4, mass 932.0; SMILES C=C(CC(O)C(C)C(=O)SCCNC(=O)CCNC(=O)[C@H](O)C(C)(C)COP(=O)([O-])OP(=O)([O-])OC[C@H]1O[C@@H](n2cnc3c(N)ncnc32)[C@H](O)[C@@H]1OP(=O)([O-])[O-])C(C)C; InChIKey LQMGDAUBYDSVAK-VEQIRKQXSA-J

KEGG C11947; BiGG 3h26dm5coa

Formed in:
- H2O + cis-2-Methyl-5-isopropylhexa-2,5-dienoyl-CoA <=> 3-Hydroxy-2,6-dimethyl-5-methylene-heptanoyl-CoA (rxn04274, EC 4.2.1.17)
- H2O + trans-2-Methyl-5-isopropylhexa-2,5-dienoyl-CoA <=> 3-Hydroxy-2,6-dimethyl-5-methylene-heptanoyl-CoA (rxn04275, EC 4.2.1.17)
Consumed in:
- NAD + 3-Hydroxy-2,6-dimethyl-5-methylene-heptanoyl-CoA <=> NADH + H+ + 2,6-Dimethyl-5-methylene-3-oxo-heptanoyl-CoA (rxn04276, EC 1.1.-.-)